Curated chemical-gene interactions, Comparative Toxicogenomics Database
Organism: organism not stated

The compound binds to protein:
- AHR (PMID 23656968)

The compound results in increased activity of protein:
- AHR (PMID 28476168)

Interactions in context:
- [the compound binds to AHR protein] which results in increased expression of CYP1A1 (PMID 23656968)
- [the compound binds to AHR protein] which results in increased expression of GSTA1 (PMID 23656968)
- [the compound binds to AHR protein] which results in increased expression of NQO1 (PMID 23656968)
- [the compound binds to AHR protein] which results in increased expression of UGT1A6 (PMID 23656968)
- CYP1A1 protein results in increased metabolism of the compound (PMID 25448685, 9168260)
- CYP1A1 protein results in increased metabolism of and results in increased activity of the compound (PMID 17275817)
- CYP1B1 protein results in increased activity of and results in increased metabolism of the compound (PMID 17204581)
- CYP1B1 protein results in increased metabolism of the compound (PMID 19027032, 25448685)
- CYP1B1 protein results in increased metabolism of and results in increased activity of the compound (PMID 17275817)
- EPHX1 protein results in increased metabolism of the compound (PMID 22061827, 25448685)
- EPHX1 protein results in increased metabolism of the compound metabolite (PMID 17204581)

Compound: 9,10-Dimethyl-1,2-benzanthracene (MeSH D015127)
